Possible Homo sapiens genes, matched automatically to the figure's text: PREP, FASN, PGP, SIRT1

Caption: Model of the proposed mechanism underlying PREP disruption-mediated dynamic amelioration of hepatic steatosis and inflammation via intestinal dysbiosis regulation, AMPK/SIRT1 pathway activation, and inflammatory signaling pathway inhibition.
Paper: Prolyl Endopeptidase Gene Disruption Improves Gut Dysbiosis and Non-alcoholic Fatty Liver Disease in Mice Induced by a High-Fat Diet. Daixi Jiang, et al. Front Cell Dev Biol. 2021;9:628143. PMC8172602, F9
Pathway figure: Prolyl Endopeptidase Gene Disruption Improves Gut Dysbiosis and Non-alcoholic Fatty Liver Disease in Mice Induced by a High-Fat Diet
